MNXR156897: Exchange of LysArgLeu

Reaction: Lys-Arg-Leu [side 1] = Lys-Arg-Leu [side 2]
Mass and charge balanced. Transport between compartments.
Compounds:
- Lys-Arg-Leu (MNXM744781; chebi:159725), C18H37N7O4, charge 0, SMILES CC(C)C[C@H](NC(=O)[C@H](CCCN=C(N)N)NC(=O)[C@@H](N)CCCCN)C(=O)O

The same reaction in each source database:
- BiGG EX_lysargleu_e (Exchange of LysArgLeu): Lysyl-Arginyl-Leucine [model boundary] = Lysyl-Arginyl-Leucine [extracellular]
